Possible Homo sapiens genes, matched automatically to the figure's text: APC, MTOR, AHR, CD4, TH

Caption: The role of the indoleamine 2,3-dioxygenase-1 (IDO1) and kynurenine pathway metabolites in adaptive immunity. The induction of IDO1 expression on professional APC leads to TRP depletion and KYNs generation in the local microenvironment. Together, TRP deprivation and KYNs-dependent activation of AhR signaling result in metabolic stress sensed by GCN2K, mTOR, and TCR complex zeta-chain, leading to impaired T cells metabolism and their antigen-specific response. The activation of IDO1-dependent KP in APC can directly affect the differentiation of naїve CD4+ T cells by cell cycle arrest and apoptosis of Th1 cells, inhibition of differentiation of Th17 cells while promoting Th2 cells polarization. KYN metabolites, by signaling via the AhR, can also direct the conversion of naїve CD4+ T cells to the immunosuppressive phenotype of Treg and prevent its reprogramming to effector Th17 cell. Similar effects on cells of the adaptive immune system are exerted by IDO1 activation in the Breg, which regulates T cell responses via the release of IL-10 and TGF-β, the suppression of Th1, Th17 cells, and by converting CD4+T cell into Treg. In summary, the IDO1-dependent pathway of TRP degradation may alter Th1/Th2 and Th17/Treg balance and create the local milieu, that is dominated by anti-inflammatory cytokines (IL-10, IL-4, TGF- β), contributing by this way to the long-lasting immunotolerance. Abbreviations: TRP—tryptophan; IDO1—indoleamine 2,3-dioxygenase 1; KYN—kynurenine; KYNs—kynurenines; GCN2K—general control nondepressible 2 kinase; mTOR—mammalian target of rapamycin; APC—antygen presenting cel; Th1—T helper type 1 cell; IL—interleukin; IFN-γ—interferon γ; TNF-α—tumor necrosis factor α; Th2—T helper type 2 cell; Treg—T regulatory cell; TGF-β—transforming growth factor β; AhR—aryl hydrocarbon receptor; Th17—T helper type 17; CTLA-4—cytotoxic T-lymphocyte antigen 4; Breg—B regulatory cell.
Paper: The Kynurenine Pathway—New Linkage between Innate and Adaptive Immunity in Autoimmune Endocrinopathies. Anna Krupa, et al. Int J Mol Sci. 2021 Sep;22(18):9879. PMC8469440, F3
Pathway figure: Kynurenine Pathway—New Linkage between Innate and Adaptive Immunity in Autoimmune Endocrinopathies
